Text mining of the figure suggests these Homo sapiens genes: SMAD2, SMAD3, SMAD4, TGFBI, SMAD7, MYD88, ATR, AR

Caption: Signalling pathways in peritoneal fibrosis. TGF-βRI phosphorylates Smad2 and Smad3 and liberates them from Smad2/Smad3 receptor complex. Then after they form a Smad2/Smad3/Smad4 complex and relocate to the nuclear segment to regulate the expression of target genes with the help of various transcription factors/co-factors, CBP, p300 and others. Smad7 interferes with phosphorylation of Smad2/Smad3 by restricting their binding with TGF-β1 receptors or their movement to the nucleus. TGF-βRII and TLR ligands induce parallel pathways that culminate in the activation of various non-Smad signalling pathways, JNK, ERK1/2, PI3K, and PKC pathways which are important factors in the emergence of peritoneal fibrosis. Activation of At1R is involved in pro-fibrotic actions via classical RAAS pathway whereas At2R activation through alternative RAAS pathway induces anti-fibrotic actions. Binding of Ang II to At1R receptor activates various MAPKs, with complex of Smad2/3 and Smad4 leading to transcription of pro-fibrotic genes, i.e. CCN2, COl1A1, PAI1, TGF-β and PDGF. Ald activation of MnR receptor induces MAPKs and turns on the expression of pro-fibrotic proteins. Blocking At1R and MnR suppresses receptor activation and stop pro-fibrotic signaling. Activation of At2R/MasR, inhibits TGF-β fibrotic signaling. Pirfenidone might inhibit AT1R and activate MasR. Abbreviations: TGF-β1, Transforming Growth Factor Beta 1; TGF-βRI, Type I TGF-βI receptor; TGF-βRII, Type II TGF-βI receptor; CBP, Creb binding protein; TLRs, Toll like receptors; JNK, C-Jun N-terminal kinase; ERK1/2, Extracellular Signal-Regulated Kinase ½; PI3K, Phosphatidylinositol-3-kinase; PKC, Protein Kinase C; NF-kB, Nuclear Factor-kB; MCP-1, Monocyte Chemoattractant Protein-1; EMT, Epithelial to Mesenchymal transition; Ang II, Angiotensin II; Ald, Aldosterone; At1R, Angiotensin 1 receptor; At2R, Angiotensin 2 receptor; MnR, Mineralocorticoid receptor; MasR, Mas receptor; RAAS, Renin-Angiotensin- Aldosterone system; MAPKs, Mitogen activated protein kinases; CCN2, Cellular communication network factor 2; COL1A1, Alpha-1 type 1 collagen; PAI1, Plasminogen activator inhibitor 1; (A) Ang-(1–7); (B) Ang II; (C) Pirfenidone or Angiotensin convertase enzyme inhibitors (ACEIs) or Angiotensin receptor blocker (ARB); (D) Spironolactone
Paper: Peritoneal Dialysis -Associated Fibrosis: Emerging Mechanisms and Therapeutic Opportunities. Narayan Prasad, et al. Front Pharmacol. 2025;16(NA). PMC12411780, F4
Pathway figure: Signalling pathways in peritoneal fibrosis
